Relations of Homo sapiens GABARAPL2 in Comparative Toxicogenomics Database, through Pathway Commons
Gene-to-gene relations here were derived automatically, often by joining two papers through a shared chemical. They need not mean that one gene acts on the other.

GABARAPL2 has its expression controlled by TNF [PMID 33609687].
GABARAPL2 is affected by Arsenic Trioxide [PMID 20458559]; CGP 52608 [PMID 28238834]; Zinc deficiency [PMID 16979875]; aflatoxin B1 [PMID 27153756]; all-trans-retinoic acid [PMID 16788091, 23724009]; aristolochic acid A [PMID 33212167]; chloroquine [PMID 36482696]; cisplatin [PMID 27392435]; clozapine [PMID 36482696]; cyclosporin A [PMID 20106945]; dicrotophos [PMID 28302478]; ethyl methanesulfonate [PMID 23649840]; methyl methanesulfonate [PMID 23649840]; paracetamol [PMID 22230336]; perfluorononanoic acid [PMID 25812627]; perfluorooctane-1-sulfonic acid [PMID 25812627]; sodium arsenite [PMID 30528433]; trichostatin A [PMID 28542535]; trovafloxacin [PMID 33609687]; valproic acid [PMID 19136453, 29154799].
GABARAPL2 is in a complex with RORA.